MYOM1 homodimer complex (Myomesin-1, MYOM1, UniProt P52179)

Organism: Homo sapiens

Function
Major component of the vertebrate myofibrillar M band. Binds myosin, titin, and light meromyosin. This binding is dose dependent.